Ortholog: sororin
KEGG ortholog K17390
Symbol: CDCA5

[Pathways]
  Cell cycle (map04110)
  MicroRNAs in cancer (map05206)

[Functional classification]
  KEGG Orthology (KO) > Brite Hierarchies > Protein families: genetic information processing > Chromosome and associated proteins
  Chromosome and associated proteins > Eukaryotic type > Sister chromatid cohesion proteins > Other sister chromatid cohesion factors

[Genes in model organisms]
  Homo sapiens (human): CDCA5
  Mus musculus (house mouse): Cdca5
  Rattus norvegicus (rat): Cdca5, Cdca5l1
  Danio rerio (zebrafish): cdca5

[References]
  Rankin S et al. Sororin, a substrate of the anaphase-promoting complex, is required for sister chromatid cohesion in vertebrates. Mol Cell 18:185-200 (2005) PMID:15837422
  Nguyen MH et al. Phosphorylation and activation of cell division cycle associated 5 by mitogen-activated protein kinase play a crucial role in human lung carcinogenesis. Cancer Res 70:5337-47 (2010) PMID:20551060
